Organism: Cupriavidus necator (strain ATCC 17699 / DSM 428 / KCTC 22496 / NCIMB 10442 / H16 / Stanier 337) (Ralstonia eutropha)

Sub-pathway: 3-deoxy-D-manno-octulosonate from D-ribulose 5-phosphate
Step 2 of 3: 2-dehydro-3-deoxyphosphooctonate aldolase, gene kdsA (H16_A1186), UniProt Q0KCE4, EC 2.5.1.55
  D-arabinose 5-phosphate + phosphoenolpyruvate + H2O = 3-deoxy-alpha-D-manno-2-octulosonate-8-phosphate + phosphate [RHEA:14053]
  Location: Cytoplasm
  Evidence for the pathway: by sequence model

Pathway: 3-deoxy-D-manno-octulosonate biosynthesis (carbohydrate biosynthesis) in Cupriavidus necator (strain ATCC 17699 / DSM 428 / KCTC 22496 / NCIMB 10442 / H16 / Stanier 337) (Ralstonia eutropha).
